Organism: Homo sapiens
Source: UniProt tissue, tissue

Members (2):
GRHL1, TFCP2L1

Category: Non-steroidogenic cells